Reaction: 3,3',5-triiodo-L-thyronine (MNXM1013) + 2-oxoglutarate (MNXM1368744) = 3,5,3'-triiodothyropyruvate (MNXM4318) + L-glutamate (MNXM741173)
Mass and charge balanced.

The same reaction in each source database:
- KEGG: Triiodothyronine + 2-Oxoglutarate <=> 3,5,3'-Triiodothyropyruvate + L-Glutamate
- MetaCyc: 3,5,3'-triiodo-L-thyronine + 2-oxoglutarate <=> 3,5,3'-triiodothyropyruvate + L-glutamate
- Rhea: 3,3',5-triiodo-L-thyronine + 2-oxoglutarate = 3,5,3'-triiodothyropyruvate + L-glutamate
- ModelSEED: 2-Oxoglutarate + T3 = L-Glutamate + 3,5,3'-Triiodothyropyruvate

Names: L-3,5,3'-triiodothyronine:2-oxoglutarate aminotransferase; L-3,5,3'-Triiodothyronine:2-oxoglutarate aminotransferase; 3,5-dinitrotyrosine transaminase; R03952; thyroid hormone aminotransferase; thyroid-hormone transaminase
EC numbers: 2.6.1.26 (thyroid-hormone transaminase)
Source identifiers: KEGG R03952, MetaCyc THYROID-HORMONE-AMINOTRANSFERASE-RXN, Rhea 19133, ModelSEED rxn02778
MetaNetX MNXR108550
